P53 signaling pathway regulated autophagy and EMT
Crosstalk between autophagy and epithelial-mesenchymal transition and its application in cancer therapy. Hong-Tao Chen, et al. Mol Cancer. 2019;18:101. PMC6533683, Fig. 3

P53 signaling pathway regulated autophagy and EMT. Nucleus P53 promotes the up-regulation of autophagy by down-regulating PI3K/AKT/mTOR signaling and enhancing the expression of autophagy-related genes, including Ulk1/2, Atg4, Atg7, and Atg10. Nevertheless, P53 inhibits autophagy in the cytoplasm. The nucleus P53 reduced the expression of ZEB1, ZEB2, and SNAIL by activating the expression of miR-200a and miR-130b, resulting in EMT inhibition. Significantly, mutant P53 triggers EMT and mitochondrial fission that in turn strengthens autophagy

Automatic matches of the figure's words to Homo sapiens gene names (unchecked): PTEN, ATG10, ATG7, ULK1, MTOR, ZEB1, ZEB2
